Regulated operon: purR-yabJ
Organism: Bacillus subtilis 168
Source: DBTBS 4.1

Genes
Genes Synonyms Direction Genome position Function COG ID
purR yabI + 54441..55298 COG0503F
yabJ
+ 55295..55672 COG0251J

Operon evidence: Genome analysis
Reference: Weng M, et al. (1995)
Comments: Northern blotting results listed in BSORF show a yabH-purR-yabJ, a purR-yabJ, and a yabJ transcript.

Promoters

Binding factor Regulation Location Absolute position Binding seq.(cis-element) Experimental evidence
PurR Negative ND 54380..54432 GATTAAATCCGTATGTTAAGTTATATTGATCTTAAAATATTCGGATTTTGGGG Weng M, et al. (1995): GS RG DB
Shin BS, et al. (1997): GS FT
Saxild HH, et al. (2001): HM

Terminator

Terminator sequence Absolute position Position from stop codon Free energy [kcal/mol] Downstream of
GAAAAGTGATTCTGGGAGAGCCGGGATCACTTTTTTATTTACCTT
     >>>>>>>>>>     <<<<<<<<<<
55681..55705
9..33
-15.5
yabJ
